Organism: Homo sapiens

Regulation collected from pathway and interaction resources:
1. AR (Androgen receptor) activates [this gene product] [SPIKE; PMID 15525603]
2. AR (Androgen receptor) induces transcription of [this gene product] [ExTRI, HTRI, HTRIdb, NTNU.Curated, DoRothEA confidence D; PMID 15525603, 20610535]
3. FOXP3 (Forkhead box protein P3) regulates transcription of [this gene product] [HTRIdb; PMID 20554955]
4. Binding partners, no direction known: HOMER1 [HPRD, HuRI, IntAct, SPIKE; PMID 16189514, 19447967, 25416956, 32296183, 17145710]

Intercellular roles and location: intracellular

Target: SARG
Identifier: Q9BW04
Protein name: Specifically androgen-regulated gene protein